efn-4
Organism: Caenorhabditis elegans
Protein name: Ephrin-4

Receptors in cell-cell communication lists:
sax-3 (Protein sax-3): listed by Armingol 2022; Cell migration; membrane-bound; Ephrin to ROBO; literature supported
vab-1 (Ephrin receptor 1): listed by Armingol 2022; Eph receptor signaling; membrane-bound; Ephrin to EphR; literature supported